Scaffold protein D13 (gene (REFSEQ) VACCINIA VIRUS; RIFAMPICIN TARGET, UniProt P68441, HMDBP14182); also called 62 kDa protein, Rifampicin resistance protein

Organism: Vaccinia virus Copenhagen
Specific function: Scaffold protein which forms a transitory spherical honeycomb lattice providing curvature and rigidity to the convex membrane of crescent and immature virions (IV). This association occurs concomitantly with viral membrane formation. Targeted by the drug rifampicin, which prevents the formation of this lattice, and hence virus morphogenesis. In the presence of rifampicin, irregularly shaped membranes that lack the honeycomb layer accumulate around areas of electron-dense viroplasm. This layer is lost from virions during maturation from IV to mature virion (MV), through the proteolysis of A17 N-terminus (By similarity).
Domains: Pox_Rif (PF03340)

Associated metabolites
Rifampicin

Gene Ontology
Biological process: response to antibiotic
Cellular component: membrane

References
PMID 2219722